FOS (Fos proto-oncogene, AP-1 transcription factor subunit)
Homo sapiens, PhosphoSitePlus regulatory sites

Protein type: DNA-binding; Motility/polarity/chemotaxis; Oncoprotein; Transcription factor
UniProt: P01100

Modified sites with a known effect (10):
- Y10 phosphorylation: FSGFNADyEASSSRC | function: intracellular localization | process: cell cycle regulation; cell growth, inhibited | note: critical for association of Fos with endoplasmic reticulum membranes and phospholipid synthesis activation; inhibits phospholipid synthesis | PMID 17160021; 22105363
- Y30 phosphorylation: AGDSLSYyHSPADSF | function: intracellular localization | process: cell cycle regulation; cell growth, inhibited | note: critical for association of Fos with endoplasmic reticulum membranes and phospholipid synthesis activation; inhibits phospholipid synthesis | PMID 17160021; 22105363
- S32 phosphorylation: DSLSYYHsPADSFSS | function: protein stabilization; molecular association, regulation | protein binding: UBR1 (disrupted) | PMID 17018293
- T232 phosphorylation: GGLPEVAtPESEEAF | function: activity, induced; intracellular localization; phosphorylation | process: carcinogenesis, induced; cell motility, induced; transcription, induced; transcription, altered | PMID 16055710; 17018293; 23667255; 27014871; 7816602
- K265 sumoylation: SISSMELkTEPFDDF | function: intracellular localization; phosphorylation | process: transcription, inhibited | note: intranuclear distribution; phosphorylation at T232 inhibits K265 sumoylation, | PMID 16055710
- R287 methylation: PSGSETArSVPDMDL | function: protein stabilization | process: carcinogenesis, induced; cell growth, induced; autophagy, inhibited | note: gastric tumorigenesis | PMID 37564212
- S308 phosphorylation: ADWEPLHsGSLGMGP | function: protein stabilization | PMID 19285436
- T325 phosphorylation: TELEPLCtPVVTCTP | process: carcinogenesis, induced; transcription, induced | note: nuclear import of HBXIP | PMID 23667255
- T331 phosphorylation: CTPVVTCtPSCTAYT | process: carcinogenesis, induced; transcription, induced | note: nuclear import of HBXIP | PMID 23667255
- S374 phosphorylation: PSSDSLSsPTLLAL_ | function: protein stabilization; molecular association, regulation; phosphorylation; enzymatic activity, induced | process: cell cycle regulation; carcinogenesis, induced; cell motility, induced; cell growth, induced; apoptosis, inhibited; transcription, induced | protein binding: FBXL10 (disrupted) | other binding: DNA (induced) | PMID 23667255; 26725323; 32075732; 35439648; 38233377
